MalR1/MalR2/MalR3 regulon
Bifidobacterium animalis subsp. lactis AD011, RegPrecise 3

Biological process: Maltose utilization; Maltodextrin utilization
Effector: Maltose
Regulator family: LacI
Regulator locus tag: BLA_0912, BLA_0900
Regulog: MalR1/MalR2/MalR3 - Bifidobacteriaceae
Regulator type: Transcription factor
Size: 17 genes in 13 operons
Method: comparative genomics reconstruction; positions are relative to the first gene's start codon

Regulated operons:
- pgi. Site: TTGAAAACGATTTCAT at -229 (score 5). Genes: pgi (BLA_0279): Glucose-6-phosphate isomerase (EC 5.3.1.9).
- malR1. Site: TTGAAAACGTTTGCGC at -220 (score 4.8). Genes: malR1 (BLA_0912): Transcriptional regulator of maltose/maltodextrin utilization, LacI family.
- malE. Site: CTGCCCACGTTTGCAA at -116 (score 5). Genes: malE (BLA_0913): Maltose/maltodextrin ABC transporter, substrate binding protein.
- malQ1. Site: ATGAAAACGTTTGCTC at -70 (score 4.7). Genes: malQ1 (BLA_0353): 4-alpha-glucanotransferase (amylomaltase) (EC 2.4.1.25).
- malE. Site: CTGCCCACGTTTGCAA at -116 (score 5). Genes: malE (BLA_0707): Maltose/maltodextrin ABC transporter, substrate binding protein.
- malF-malG. Site: GCGCAAACGTTTTCAA at -189 (score 4.8). Genes: malF (BLA_0911): Maltose/maltodextrin ABC transporter, permease protein 1; malG (BLA_0910): Maltose/maltodextrin ABC transporter, permease protein 2.
- aglA. Site: TTGCAAACGTGGGCAG at -240 (score 5). Genes: aglA (BLA_0914): Alpha-glucosidase (EC 3.2.1.20).
- malQ. Site: TTGCAAACGATTTCAT at -92 (score 5.2). Genes: malQ (BLA_0908): 4-alpha-glucanotransferase (amylomaltase) (EC 2.4.1.25).
- aglA. Site: TTGCAAACGTGGGCAG at -240 (score 5). Genes: aglA (BLA_0706): Alpha-glucosidase (EC 3.2.1.20).
- malE1-malF1-malG1-pulA. Site: TTGACAACGTTTGCAA at -178 (score 5.5). Genes: malE1 (BLA_0906): Maltose/maltodextrin ABC transporter, substrate binding protein; malF1 (BLA_0905): Maltose/maltodextrin ABC transporter, permease protein 1; malG1 (BLA_0904): Maltose/maltodextrin ABC transporter, permease protein 2; pulA (BLA_0903): Pullulanase (EC 3.2.1.41).
- glgP. Sites: ATACCAACGTTTGCAA at -178 (score 5.1); ATGAGAACGTATGCAA at -80 (score 4.9). Genes: glgP (BLA_0066): Glycogen phosphorylase (EC 2.4.1.1).
- pgm. Site: GTGCAAACGATTGCAT at -124 (score 5). Genes: pgm (BLA_0403): Phosphoglucomutase (EC 5.4.2.2).
- agl3. Site: TTGCAAACGTTGTCAA at -107 (score 5.5). Genes: agl3 (BLA_0907): Alpha-glucosidase.
